Fos: innate immunity interactions
Curated in InnateDB. Organism: Mus musculus.

- CCL2 interacts with Fos (physical association). electrophoretic mobility supershift assay, macrophage, ascites, PMID 14752027
- Complex of 3 interactors (physical association). anti tag coimmunoprecipitation, PMID 7648395
- Complex of 3 interactors (physical association; Fos dna). electrophoretic mobility supershift assay, fibroblast, kidney, PMID 9584171; unspecified method, PMID 8262957; unspecified method, PMID 9584171
- Complex of 3 interactors (physical association; Il23a dna). electrophoretic mobility supershift assay, macrophage, ascites, PMID 19592489
- Complex of 3 interactors (physical association; Ms4a4b dna). electrophoretic mobility supershift assay, T cell, PMID 22595231; chromatin immunoprecipitation assay, T cell, PMID 22595231
- Complex of 3 interactors (transcriptional regulation; Fos dna). chromatin immunoprecipitation assay, keratinocyte, PMID 17846422
- Fos interacts with App (physical association; App dna). chromatin immunoprecipitation assay, neuroblast, neuroblastoma cell line, PMID 26510981
- Fos interacts with Cebpb (physical association). chromatin immunoprecipitation assay, cerebral cortex, PMID 19344698
- Fos interacts with Csf1 (physical association; Csf1 dna). chromatin immunoprecipitation assay, bone marrow macrophage, femur, PMID 24994901
- Fos interacts with Fcgr2b (physical association; Fos dna, Fcgr2b dna). chromatin immunoprecipitation assay, mature B cell, Burkitt lymphoma cell line, PMID 23109709
- Fos interacts with Il18 (physical association; Il18 dna). unspecified method, PMID 10975835; electrophoretic mobility supershift assay, macrophage, ascites, PMID 10975835
- Fos interacts with Il27 (physical association; Il27 dna). chromatin immunoprecipitation assay, macrophage, ascites, PMID 21482740
- Fos interacts with Il6 (physical association; Il6 dna). chromatin immunoprecipitation assay, bone marrow macrophage, femur, PMID 24994901
- Fos interacts with Jun (physical association). two hybrid, PMID 1631061; coimmunoprecipitation, macrophage, ascites, PMID 19251936; affinity chromatography technology, PMID 21478324
- Fos interacts with Junb (physical association; Junb dna). coimmunoprecipitation, PMID 2498083; coimmunoprecipitation, macrophage, ascites, PMID 19251936
- Fos interacts with Mmp9 (physical association; Mmp9 dna). chromatin immunoprecipitation assay, macrophage, ascites, PMID 28105703
- Fos interacts with Stat3 (physical association; Fos dna). chromatin immunoprecipitation assays, fibroblast, embryonic fibroblast cell line, PMID 19282476; chromatin immunoprecipitation array, CD4-positive, alpha-beta T cell, spleen, PMID 20493732
- Fos interacts with Tlr9 (physical association; Fos dna, Tlr9 dna). electrophoretic mobility supershift assay, macrophage, ascites, PMID 16301648
- Fos interacts with Tnf (physical association; Tnf dna). chromatin immunoprecipitation assays, macrophage, ascites, PMID 19285436; affinity chromatography technology, macrophage, ascites, PMID 19285436; chromatin immunoprecipitation assay, macrophage, peritoneal macrophage, PMID 25548221
- Fos physically interacts with GTF2I (physical interaction; Fos dna). electrophoretic mobility supershift assay, fibroblast, kidney, PMID 9584171; enzymatic study, fibroblast, PMID 9584171
- Fos physically interacts with Stat3 (physical interaction; Fos dna). coimmunoprecipitation, liver, PMID 11134330
- Fos physically interacts with Trem1 (physical interaction; Fos as Transcription Factor; Trem1 dna). anti bait coimmunoprecipitation, macrophage, hematopoietic system, PMID 17634956
- Mmp13 interacts with Fos (physical association; Mmp13 dna). chromatin immunoprecipitation assays, macrophage, PMID 19299558
- Myc interacts with Fos (physical association; Myc dna). chromatin immunoprecipitation assay, macrophage, ascites, PMID 20410304
- PIN1 physically interacts with Fos (physical interaction; Fos dna). gst pull down, fibroblast, embryonic fibroblast cell line, PMID 16123044
- Prdm1 interacts with Fos (physical association; Prdm1 dna). chromatin immunoprecipitation assays, B cell, spleen, PMID 15944271
- Prdm1 physically interacts with Fos (physical interaction; Fos dna). chromatin immunoprecipitation assays, keratinocyte, keratinocyte, PMID 17846422
- Sirt1 interacts with Fos (physical association). coimmunoprecipitation, peritoneal macrophage, peritoneum, PMID 20042607; affinity chromatography technology, PMID 20042607
- TRIP6 physically interacts with Fos (physical interaction). pull down, PMID 18535250